dibutyrylglycerol
Homo sapiens, Comparative Toxicogenomics Database, MeSH C063304

Dibutyrylglycerol analog results in increased activity of protein:
- TRPA1 (PMID 29198882)

Effects on cell and tissue processes:
- [dibutyrylglycerol analog results in increased activity of TRPA1 protein] which affects calcium ion homeostasis, in Ovary, Cell Line (PMID 29198882)
